Reaction: S-adenosyl-L-homocysteine + H(+) + 4'-methoxyflavanone = S-adenosyl-L-methionine + 4'-hydroxyflavanone
Mass and charge balanced.

The same reaction in each source database:
- KEGG: S-Adenosyl-L-methionine + 4'-Hydroxyflavanone <=> S-Adenosyl-L-homocysteine + 4'-Methoxyflavanone
- ModelSEED: S-Adenosyl-L-methionine + 4'-Hydroxyflavanone = S-Adenosyl-homocysteine + H+ + 4'-Methoxyflavanone

Names: S-adenosyl-L-methionine:flavonoid 4'-O-methyltransferase; R09792; flavonoid 4'-O-methyltransferase
EC numbers: 2.1.1.231 (flavonoid 4'-O-methyltransferase)
Source identifiers: KEGG R09792, ModelSEED rxn16634
MetaNetX MNXR198053
